Regulatory protein SWI4 (SWI4, YER111C, UniProt P25302); also called Cell-cycle box factor subunit SWI4, Protein ART1

Organism: Saccharomyces cerevisiae S288C
General function: positive regulation of transcription involved in G1/S transition of mitotic cell cycle
Specific function: Part of a complex involved in cell-cycle-dependent transcription. SWI4 and SWI6 are required for formation of the cell-cycle box factor-DNA complex. The repeated element in the upstream region of HO (5'-CACGAAAA-3') is called the cell cycle box (CCB).

Pathways:
Stress-activated signalling pathways: cell wall stress test 1 (PW007861)

Gene Ontology:
Function: positive regulation of transcription from RNA polymerase II promoter in response to heat stress; positive regulation of transcription involved in G1/S transition of mitotic cell cycle; nuclear chromatin; transcriptional activator activity, RNA polymerase II core promoter proximal region sequence-specific binding; identical protein binding; SBF transcription complex; DNA binding